Relations of Homo sapiens OR2S1P in Comparative Toxicogenomics Database, through Pathway Commons

OR2S1P is affected by S-(1,2-dichlorovinyl)-L-cysteine [PMID 35811015]; lipopolysaccharide [PMID 35811015].